Relations of Homo sapiens THAP7 in Comparative Toxicogenomics Database, through Pathway Commons

THAP7 is affected by CH-223191 [PMID 28655636]; Delta(9)-tetrahydrocannabinol [PMID 29691375]; Selenium [PMID 19244175]; acrylamide [PMID 32763439]; atrazine [PMID 22378314]; cisplatin [PMID 27392435]; copper(II) sulfate [PMID 19549813]; iron dichloride [PMID 35984750]; sunitinib [PMID 31533062]; urethane [PMID 28818685].